MNXR159818: O6 antigen x4 core oligosaccharide lipid A transport periplasm to extracellular

Reaction: O6 antigen x4 core oligosaccharide lipid A (MNXM1093453) [side 1] = Periplasmic lipid A binding protein (MNXM148424) [side 1] + O6 antigen x4 core oligosaccharide lipid A (MNXM149143) [side 2]
Not balanced or not checked. Transport between compartments.
Compounds:
- O6 antigen x4 core oligosaccharide lipid A (MNXM1093453; biggM:o6a4colipa_LptA)
- Periplasmic lipid A binding protein (MNXM148424; biggM:LptA)
- O6 antigen x4 core oligosaccharide lipid A (MNXM149143; biggM:o6a4colipa)

The same reaction in each source database:
- BiGG O6A4COLIPAt2ex (O6 antigen x4 core oligosaccharide lipid A transport periplasm to extracellular): O6 antigen x4 core oligosaccharide lipid A O225H390N2O120P2 [extracellular] + Periplasmic lipid A binding protein [periplasm] = O6 antigen x4 core oligosaccharide lipid A O225H390N2O120P2 [periplasm]
